Target: CRX
Organism: Homo sapiens
Identifier: O43186
Protein name: Cone-rod homeobox protein

Regulation collected from pathway and interaction resources:
1. ATXN7 (Ataxin-7) inhibits CRX [HINT, HPRD, SIGNOR, SPIKE, Wang; PMID 11580893, 15932940, 16713569]
2. FIZ1 (Flt3-interacting zinc finger protein 1) inhibits CRX [SIGNOR; PMID 12566383]
3. PAX6 (Paired box protein Pax-6) inhibits CRX [SPIKE; PMID 19004853]
4. PDC (Phosducin) inhibits CRX [HPRD, Wang; PMID 10866677]
5. SP1 (Transcription factor Sp1) activates CRX [SIGNOR; PMID 15781457]
6. SP4 (Transcription factor Sp4) activates CRX [SIGNOR; PMID 15781457]
7. TFAP2A (Transcription factor AP-2-alpha) induces transcription of CRX [RegNetwork, TRED, TRRUST, DoRothEA confidence A; PMID 12408971]
8. TFAP2B (Transcription factor AP-2-beta) represses transcription of CRX [GOA; PMID 20607706]
9. Binding partners, no direction known: BANF1 [HPRD, Lit-BM-17; PMID 12215455]; BANP [HINT, HuRI, IntAct; PMID 26871637, 32296183]; CA8 [HINT, IntAct; PMID 25910212, 25416956, 31515488]; EP300 [BioGRID, HPRD; PMID 10708567]; GCM2 [HINT, HuRI, IntAct; PMID 25910212, 25416956, 29892012, 31515488, 32296183]; HGS [HINT, HuRI, IntAct; PMID 26871637, 32296183]; M1AP [HPRD, HuRI, IntAct; PMID 16189514, 32296183]; MDFI [HPRD, SPIKE; PMID 16189514, 16713569]; NR2E3 [HINT, HPRD; PMID 15689355, 25703721]; NRL [HINT, HPRD; PMID 10887186, 25703721, 9390516]; PRKAB2 [HuRI, IntAct; PMID 24722188, 25416956, 31515488, 32296183]; QRICH1 [HuRI, IntAct; PMID 25416956, 32296183]; ROR2 [HuRI, IntAct; PMID 31515488, 32296183]; SOX5 [HuRI, IntAct; PMID 25416956, 31515488]; TLE5 [HuRI, InnateDB; PMID 25416956]

Intercellular roles and location: intracellular